EC 3.1.3.48: protein-tyrosine-phosphatase (BRENDA) (part 7 of 26)
Reaction: [a protein]-tyrosine phosphate + H2O = [a protein]-tyrosine + phosphate
Inhibitors (-) in Homo sapiens: 4-[[(2Z,5E)-5-(3-[[4-(hydroxymethyl)benzyl]oxy]benzylidene)-4-oxo-2-(phenylimino)-1,3-thiazolidin-3-yl]methyl]benzoic acid [Maccari 2009]; 4-[[(2Z,5E)-5-[3-(benzyloxy)benzylidene]-4-oxo-2-(phenylimino)-1,3-thiazolidin-3-yl]methyl]benzoic acid [Maccari 2009]; 4-[[(2Z,5Z)-5-(4-[[4-(hydroxymethyl)benzyl]oxy]benzylidene)-4-oxo-2-(phenylimino)-1,3-thiazolidin-3-yl]methyl]benzoic acid [Maccari 2009]; 4-[[(2Z,5Z)-5-[4-(benzyloxy)benzylidene]-4-oxo-2-(phenylimino)-1,3-thiazolidin-3-yl]methyl]benzoic acid [Maccari 2009]; 4-[[(5E)-5-(3-[[4-(hydroxymethyl)benzyl]oxy]benzylidene)-2,4-dioxo-1,3-thiazolidin-3-yl]methyl]benzoic acid [Maccari 2009]; 4-[[(5Z)-5-(4-[[4-(hydroxymethyl)benzyl]oxy]benzylidene)-2,4-dioxo-1,3-thiazolidin-3-yl]methyl]benzoic acid [Maccari 2009]; structure-based optimization of benzoic acids as inhibitors of PTPB1 and LMW-PTP, molecular docking study using crystal structures of PTPB1, PDB ID 1G7G and 1XBO, as templates, overview [Maccari 2009]; JTT-551 (i.e. monosodium (([5-(1,1-dimethylethyl)thiazol-2-yl]methyl)([(4-(4-[4-(1-propylbutyl)phenoxy]methyl)phenyl)thiazol-2-yl]methyl)amino)acetate, a specific protein tyrosine phosphatase 1B inhibitor in vitro and in vivo, mixed-type inhibition mode versus PTPB1, overview) [Fukuda 2010]; vanadate (the equatorial vanadate oxygen atoms bind to the P-loop and assumes a trigonal bipyramidal geometry in both transition state analogue structures, with very similar apical O-O distances, binding structure, overview) [Brandao 2010]; synthesis of series of oxovanadium complexes with mixed ligands, a tridentate ONO-donor Schiff base ligand with salicylidene anthranilic acid, and a bidentate NN ligand, e.g., 2,2'-bipyridine, 1,10-phenanthroline, dipyrido[3,2-d:2',3'-f]quinoxaline, dipyrido[3,2-a:2',3'-c]phenazine, or 7-methyldipyrido[3,2-a:2',3'-c]phenazine, spectroscopical analysis, and crystal structures of complexes bound to PTPB1, molecular modeling, overview [Yuan 2009]; VO3N3 (oxovanadium(IV) is coordinated with one nitrogen and two oxygen atoms from the Schiff base and two nitrogen atoms from the bidentate planar ligands, in a distorted octahedral geometry, VO3N3) [Yuan 2009]; mechanism of substrate selectivity of five bidentate inhibitors, NNY, B07, F6Z, Q1M, and PYN, for PTP1B, compared to SHP-2 and TCPTP, using molecular dynamics simulations and free energy calculations, and crystal structures with PDB IDs 1NNY, 2B07, 2F6Z, 1Q1M, and 1PYN, 1L8k, and 2SHP, overview. Residues Arg24, Arg254, and Gln262 in the second binding site of PTP1B are essential for the high selectivity of inhibitors [Fang 2008]
Inhibitors (-) in Homo sapiens: lupenone (isolated from Sorbus commixta stem bark, inhibits PTP1B in a selective and noncompetitive manner) [Na 2009]; lupeol (isolated from Sorbus commixta stem bark, inhibits PTP1B in a selective and noncompetitive manner) [Na 2009]; (1-benzyl-3-methyl-2,3-dihydro-1H-imidazol-2-yl)(chloro)gold (i.e. [(BzMeIm)AuICl]) [Krishnamurthy 2008]; auranofin (inhibition of cysteine-dependent protein tyrosine phosphatases) [Krishnamurthy 2008]; chloro(1,3-dimethyl-1,3-dihydro-2H-imidazol-2-ylidene)gold (i.e. [(p-MeMeIm)AuICl]) [Krishnamurthy 2008]; chloro(1-methyl-1,3-dihydro-2H-imidazol-2-ylidene)gold (i.e. [(MeIm)AuICl]) [Krishnamurthy 2008]; chloro[1-methyl-3-(4-methylbenzyl)-2,3-dihydro-1H-imidazol-2-yl]gold (i.e. [(p-MeBzMeIm)AuICl]) [Krishnamurthy 2008]; inhibitory potency of gold(I) complexes containing N-heterocyclic carbene ligands versus cysteine-dependent protein tyrosine phosphatases, reversible inhibition, overview [Krishnamurthy 2008]; glyoxalbis(N(4)-methylthiosemicarbazonato)Cu(II) (inhibition of protein tyrosine phosphatase activity is the prerequisite for activation of epidermal growth factor receptor by the compound, overview) [Price 2009]; bis(thiosemicarbazonato) metal complexes, e.g. with Cu2+ or Zn2+, inhibit PTP and its dephophorylating and inhibitory activity on the epidermal growth factor receptor, EGFR [Price 2009]; Cr(VI) (as Na2CrO4, induces clonogenic lethality) [Bae 2009]; sodium orthovanadate (a broad-range PTP inhibitor, abrogated Cr(VI)-induced clonogenic lethality) [Bae 2009]; calopocarpin [Dao 2009]; erybraedin A [Dao 2009]; erylysins A (i.e. 3''-hydroxy-2',2'-dimethylpyrano[6',5':3,4]-2'',2''-dimethyldihydropyrano[6'',5'':9,10]pterocarpan, a pterocarpan isolated from stem bark of Erythrina lysistemon, inhibits PTPB1) [Dao 2009]; erylysins B (i.e. furano[5',4':3,4]-9-hydroxy-10-prenylpterocarpan, a pterocarpan isolated from stem bark of Erythrina lysistemon, inhibits PTPB1) [Dao 2009]; erysubin D [Dao 2009]; eryvarin D [Dao 2009]; isoneorautenol [Dao 2009]; the substitution of prenyl groups on pterocarpans might be important for in vitro PTP1B inhibitory activity, and hydroxyl group attached to C-6a or an aldehyde group attached to C-8 may decrease this activity. No inhibition by erylysins C, i.e. 8-formyl-3,9-dihydroxy-4,10-diprenylpterocarpan, by cristacarpin, and by erystagallin C [Dao 2009]; orientanol C [Dao 2009]; phaseollin [Dao 2009]; development of a rapid high-throughput screening method for PTP inhibitors, overview [Zhao 2010]
Inhibitors (-) in Homo sapiens: (2E)-1-(3-aminophenyl)-3-(5-bromo-4-hydroxy-2-methoxyphenyl)prop-2-en-1-one [Liu 2011]; (2E)-1-(4-aminophenyl)-3-(5-bromo-4-hydroxy-2-methoxyphenyl)prop-2-en-1-one [Liu 2011]; (2E)-1-[3-(benzyloxy)phenyl]-3-(5-bromo-4-hydroxy-2-methoxyphenyl)prop-2-en-1-one [Liu 2011]; (2E)-3-(5-bromo-2,4-dihydroxyphenyl)-1-[4-methoxy-3-(3-methylbut-3-en-2-yl)phenyl]prop-2-en-1-one [Liu 2011]; (2E)-3-(5-bromo-4-hydroxy-2-methoxyphenyl)-1-(3-methoxyphenyl)prop-2-en-1-one [Liu 2011]; (2E)-3-(5-bromo-4-hydroxy-2-methoxyphenyl)-1-(3-[[(methoxycarbonyl)sulfanyl]amino]phenyl)prop-2-en-1-one [Liu 2011]; (2E)-3-(5-bromo-4-hydroxy-2-methoxyphenyl)-1-(4-butoxyphenyl)prop-2-en-1-one [Liu 2011]; (2E)-3-(5-bromo-4-hydroxy-2-methoxyphenyl)-1-(4-hydroxyphenyl)prop-2-en-1-one [Liu 2011]; (2E)-3-(5-bromo-4-hydroxy-2-methoxyphenyl)-1-(4-methoxyphenyl)prop-2-en-1-one [Liu 2011]; (2E)-3-(5-bromo-4-hydroxy-2-methoxyphenyl)-1-[2-(dimethylamino)phenyl]prop-2-en-1-one [Liu 2011]; (2E)-3-(5-bromo-4-hydroxy-2-methoxyphenyl)-1-[2-(piperidin-1-yl)phenyl]prop-2-en-1-one [Liu 2011]; (2E)-3-(5-bromo-4-hydroxy-2-methoxyphenyl)-1-[2-[di(prop-2-en-1-yl)amino]phenyl]prop-2-en-1-one [Liu 2011]; (2E)-3-(5-bromo-4-hydroxy-2-methoxyphenyl)-1-[3-(3-methylbut-3-en-2-yl)-4-[(3-methylbut-2-en-1-yl)oxy]phenyl]prop-2-en-1-one [Liu 2011]; (2E)-3-(5-bromo-4-hydroxy-2-methoxyphenyl)-1-[3-(dimethylamino)phenyl]prop-2-en-1-one [Liu 2011]; (2E)-3-(5-bromo-4-hydroxy-2-methoxyphenyl)-1-[3-(piperidin-1-yl)phenyl]prop-2-en-1-one [Liu 2011]; (2E)-3-(5-bromo-4-hydroxy-2-methoxyphenyl)-1-[3-[di(prop-2-en-1-yl)amino]phenyl]prop-2-en-1-one [Liu 2011]; (2E)-3-(5-bromo-4-hydroxy-2-methoxyphenyl)-1-[4-(1H-pyrazol-1-yl)phenyl]prop-2-en-1-one [Liu 2011]; (2E)-3-(5-bromo-4-hydroxy-2-methoxyphenyl)-1-[4-(dimethylamino)phenyl]prop-2-en-1-one [Liu 2011]; (2E)-3-(5-bromo-4-hydroxy-2-methoxyphenyl)-1-[4-(methylsulfonyl)phenyl]prop-2-en-1-one [Liu 2011]; (2E)-3-(5-bromo-4-hydroxy-2-methoxyphenyl)-1-[4-(morpholin-4-yl)phenyl]prop-2-en-1-one [Liu 2011]; (2E)-3-(5-bromo-4-hydroxy-2-methoxyphenyl)-1-[4-(piperidin-1-yl)phenyl]prop-2-en-1-one [Liu 2011]; (2E)-3-(5-bromo-4-hydroxy-2-methoxyphenyl)-1-[4-hydroxy-3-(3-methylbut-2-en-1-yl)phenyl]prop-2-en-1-one [Liu 2011]; (2E)-3-(5-bromo-4-hydroxy-2-methoxyphenyl)-1-[4-hydroxy-3-(3-methylbut-3-en-2-yl)phenyl]prop-2-en-1-one [Liu 2011]; (2E)-3-(5-bromo-4-hydroxy-2-methoxyphenyl)-1-[4-hydroxy-3-(prop-2-en-1-yl)phenyl]prop-2-en-1-one [Liu 2011]; (2E)-3-(5-bromo-4-hydroxy-2-methoxyphenyl)-1-[4-methoxy-3-(3-methylbut-2-en-1-yl)phenyl]prop-2-en-1-one [Liu 2011]
Inhibitors (-) in Homo sapiens: (2E)-3-(5-bromo-4-hydroxy-2-methoxyphenyl)-1-[4-methoxy-3-(3-methylbut-3-en-2-yl)phenyl]prop-2-en-1-one [Liu 2011]; (2E)-3-(5-bromo-4-hydroxy-2-methoxyphenyl)-1-[4-methoxy-3-(prop-2-en-1-yl)phenyl]prop-2-en-1-one [Liu 2011]; (2E)-3-(5-bromo-4-hydroxy-2-methoxyphenyl)-1-[4-[(3-methylbut-2-en-1-yl)oxy]phenyl]prop-2-en-1-one [Liu 2011]; (2E)-3-(5-bromo-4-hydroxy-2-methoxyphenyl)-1-[4-[(4-methylphenyl)sulfonyl]phenyl]prop-2-en-1-one [Liu 2011]; (2E)-3-(5-bromo-4-hydroxy-2-methoxyphenyl)-1-[4-[di(prop-2-en-1-yl)amino]phenyl]prop-2-en-1-one [Liu 2011]; (2E)-3-(5-bromo-4-hydroxy-2-methoxyphenyl)-1-[6-(dimethylamino)-1,3-benzodioxol-5-yl]prop-2-en-1-one [Liu 2011]; (2E)-3-[5-bromo-2-hydroxy-4-(tetrahydro-2H-pyran-2-yloxy)phenyl]-1-[4-methoxy-3-(3-methylbut-3-en-2-yl)phenyl]prop-2-en-1-one [Liu 2011]; (2E)-3-[5-bromo-2-methoxy-4-(tetrahydro-2H-pyran-2-yloxy)phenyl]-1-[4-hydroxy-3-(3-methylbut-3-en-2-yl)phenyl]prop-2-en-1-one [Liu 2011]; 4-[(2E)-3-(5-bromo-4-hydroxy-2-methoxyphenyl)prop-2-enoyl]phenyl 4-bromobenzoate [Liu 2011]; 4-[(2E)-3-(5-bromo-4-hydroxy-2-methoxyphenyl)prop-2-enoyl]phenyl 4-tert-butylbenzoate [Liu 2011]; 4-[(2E)-3-(5-bromo-4-hydroxy-2-methoxyphenyl)prop-2-enoyl]phenyl benzoate [Liu 2011]; 4-[4-[(2E)-3-(5-bromo-4-hydroxy-2-methoxyphenyl)prop-2-enoyl]phenoxy]butanoic acid [Liu 2011]; ethyl 4-[4-[(2E)-3-(5-bromo-4-hydroxy-2-methoxyphenyl)prop-2-enoyl]phenoxy]butanoate [Liu 2011]; ethyl [4-[(2E)-3-(5-bromo-4-hydroxy-2-methoxyphenyl)prop-2-enoyl]phenoxy]acetate [Liu 2011]; design, synthesis and evaluation of a series of bromo-retrochalcones as PTP1B inhibitors based on licochalcone A and E, overview [Liu 2011]; N-[4-[(2E)-3-(5-bromo-4-hydroxy-2-methoxyphenyl)prop-2-enoyl]phenyl]-4-tert-butylbenzamide [Liu 2011]; [4-[(2E)-3-(5-bromo-4-hydroxy-2-methoxyphenyl)prop-2-enoyl]phenoxy]acetic acid [Liu 2011]; not inhibited by H2O2 treatment [Mitra 2013]; H2O2 (the enzyme can be more rapidly inactivated by H2O2 in the absence of EDTA) [Meng 2013]; (1R,3aS,3bS,10aR,10bS,12aR)-1-[(2R)-4-carboxybutan-2-yl]-6,6,10a,12a-tetramethyl-1,2,3,3a,3b,4,6,7,10,10a,10b,11,12,12a-tetradecahydrocyclopenta[5,6]naphtho[1,2-f]indazole-9-carboxylic acid [He 2012]; (4R)-4-[(1R,3aS,3bS,10aR,10bS,12aR)-6,6,10a,12a-tetramethyl-1,2,3,3a,3b,4,6,6a,7,9a,10,10a,10b,11,12,12a-hexadecahydrocyclopenta[5,6]naphtho[1,2-f]indazol-1-yl]pentanoic acid [He 2012]; (4R)-4-[(1R,3aS,3bS,10aR,10bS,12aR)-6,6,10a,12a-tetramethyl-2,3,3a,3b,4,6,10,10a,10b,11,12,12a-dodecahydro-1H-cyclopenta[7,8]phenanthro[2,3-d][1,2,3]thiadiazol-1-yl]pentanoic acid [He 2012]
Inhibitors (-) in Homo sapiens: (4R)-4-[(1R,3aS,3bS,10aR,10bS,12aR)-6,6,10a,12a-tetramethyl-2,3,3a,3b,4,6,6a,9a,10,10a,10b,11,12,12a-tetradecahydro-1H-cyclopenta[7,8]phenanthro[3,2-d][1,2]oxazol-1-yl]pentanoic acid [He 2012]; (4R)-4-[(1R,3aS,3bS,10aR,10bS,12aR)-6,6,10a,12a-tetramethyl-7-phenyl-1,2,3,3a,3b,4,6,6a,7,9a,10,10a,10b,11,12,12a-hexadecahydrocyclopenta[5,6]naphtho[1,2-f]indazol-1-yl]pentanoic acid (competitive PTP1B inhibitor) [He 2012]; (4R)-4-[(1R,3aS,3bS,10aR,10bS,12aR)-8-amino-6,6,10a,12a-tetramethyl-2,3,3a,3b,4,6,10,10a,10b,11,12,12a-dodecahydro-1H-cyclopenta[7,8]phenanthro[2,3-d][1,3]thiazol-1-yl]pentanoic acid [He 2012]; (4R)-4-[(1R,3aS,3bS,11aR,11bS,13aR)-6,6,11a,13a-tetramethyl-2,3,3a,3b,4,6,11,11a,11b,12,13,13a-dodecahydro-1H-cyclopenta[5,6]naphtho[1,2-g]quinazolin-1-yl]pentanoic acid [He 2012]; (4R)-4-[(1R,3aS,3bS,11aR,11bS,13aR)-6,6,11a,13a-tetramethyl-2,3,3a,3b,4,6,11,11a,11b,12,13,13a-dodecahydro-1H-cyclopenta[5,6]naphtho[1,2-g]quinoxalin-1-yl]pentanoic acid [He 2012]; (4R)-4-[(1R,3aS,3bS,11aR,11bS,13aR)-6,6,8,11a,13a-pentamethyl-2,3,3a,3b,4,6,11,11a,11b,12,13,13a-dodecahydro-1H-cyclopenta[5,6]naphtho[1,2-g]quinazolin-1-yl]pentanoic acid [He 2012]; (4R)-4-[(1R,3aS,3bS,11aR,11bS,13aR)-8-amino-6,6,11a,13a-tetramethyl-2,3,3a,3b,4,6,11,11a,11b,12,13,13a-dodecahydro-1H-cyclopenta[5,6]naphtho[1,2-g]quinazolin-1-yl]pentanoic acid [He 2012]; 2,2'-[benzene-1,4-diylbis(methanediyloxybenzene-4,1-diyl)]bis(oxoacetic acid) [He 2012]; ethyl (4R)-4-[(1R,3aS,3bS,10aR,10bS,12aR)-6,6,10a,12a-tetramethyl-1,2,3,3a,3b,4,6,6a,7,9a,10,10a,10b,11,12,12a-hexadecahydrocyclopenta[5,6]naphtho[1,2-f]indazol-1-yl]pentanoate [He 2012]; ethyl (4R)-4-[(1R,3aS,3bS,11aR,11bS,13aR)-8-amino-6,6,11a,13a-tetramethyl-2,3,3a,3b,4,6,11,11a,11b,12,13,13a-dodecahydro-1H-cyclopenta[5,6]naphtho[1,2-g]quinazolin-1-yl]pentanoate [He 2012]; lithocholic acid (natural inhibitor against PTP1B) [He 2012]; maslinic acid [He 2012]; methyl (4R)-4-[(1R,3aS,3bS,10aR,10bS,12aR)-8-amino-6,6,10a,12a-tetramethyl-2,3,3a,3b,4,6,10,10a,10b,11,12,12a-dodecahydro-1H-cyclopenta[7,8]phenanthro[2,3-d][1,3]thiazol-1-yl]pentanoate [He 2012]; methyl (4R)-4-[(1R,3aS,3bS,11aR,11bS,13aR)-6,6,11a,13a-tetramethyl-2,3,3a,3b,4,6,11,11a,11b,12,13,13a-dodecahydro-1H-cyclopenta[5,6]naphtho[1,2-g]quinoxalin-1-yl]pentanoate [He 2012]; methyl 4,4-dimethyl-3-oxochol-5-en-24-oate [He 2012]; (5Z)-3-benzyl-5-(5-bromo-4-butoxy-2-methoxybenzylidene)-1,3-thiazolidine-2,4-dione [Wang 2014]; (5Z)-3-benzyl-5-[2-methoxy-5-(prop-2-en-1-yl)-4-(tetrahydro-2H-pyran-2-yloxy)benzylidene]-1,3-thiazolidine-2,4-dione [Wang 2014]
Inhibitors (-) in Homo sapiens: (5Z)-3-benzyl-5-[4-hydroxy-2-methoxy-5-(prop-2-en-1-yl)benzylidene]-1,3-thiazolidine-2,4-dione [Wang 2014]; (5Z)-3-butyl-5-[2-methoxy-5-(prop-2-en-1-yl)-4-(tetrahydro-2H-pyran-2-yloxy)benzylidene]-1,3-thiazolidine-2,4-dione [Wang 2014]; (5Z)-3-butyl-5-[4-hydroxy-2-methoxy-5-(prop-2-en-1-yl)benzylidene]-1,3-thiazolidine-2,4-dione [Wang 2014]; (5Z)-5-(4-hydroxy-2-methoxybenzylidene)-1,3-thiazolidine-2,4-dione [Wang 2014]; (5Z)-5-(5-bromo-2,4-dimethoxybenzylidene)-1,3-thiazolidine-2,4-dione [Wang 2014]; (5Z)-5-(5-bromo-2,4-dimethoxybenzylidene)-3-(4-methylpent-3-en-1-yl)-1,3-thiazolidine-2,4-dione [Wang 2014]; (5Z)-5-(5-bromo-2,4-dimethoxybenzylidene)-3-butyl-1,3-thiazolidine-2,4-dione [Wang 2014]; (5Z)-5-(5-bromo-2,4-dimethoxybenzylidene)-3-methyl-1,3-thiazolidine-2,4-dione [Wang 2014]; (5Z)-5-(5-bromo-4-butoxy-2-methoxybenzylidene)-1,3-thiazolidine-2,4-dione [Wang 2014]; (5Z)-5-(5-bromo-4-butoxy-2-methoxybenzylidene)-3-(4-methylpent-3-en-1-yl)-1,3-thiazolidine-2,4-dione [Wang 2014]; (5Z)-5-(5-bromo-4-butoxy-2-methoxybenzylidene)-3-butyl-1,3-thiazolidine-2,4-dione [Wang 2014]; (5Z)-5-(5-bromo-4-hydroxy-2-methoxybenzylidene)-1,3-thiazolidine-2,4-dione [Wang 2014]; (5Z)-5-[2-methoxy-5-(prop-2-en-1-yl)-4-(tetrahydro-2H-pyran-2-yloxy)benzylidene]-1,3-thiazolidine-2,4-dione [Wang 2014]; (5Z)-5-[2-methoxy-5-(prop-2-en-1-yl)-4-(tetrahydro-2H-pyran-2-yloxy)benzylidene]-3-(3-methylbut-2-en-1-yl)-1,3-thiazolidine-2,4-dione [Wang 2014]; (5Z)-5-[2-methoxy-5-(prop-2-en-1-yl)-4-(tetrahydro-2H-pyran-2-yloxy)benzylidene]-3-(prop-2-en-1-yl)-1,3-thiazolidine-2,4-dione [Wang 2014]; (5Z)-5-[2-methoxy-5-(prop-2-en-1-yl)-4-(tetrahydro-2H-pyran-2-yloxy)benzylidene]-3-(propan-2-yl)-1,3-thiazolidine-2,4-dione [Wang 2014]; (5Z)-5-[2-methoxy-5-(prop-2-en-1-yl)-4-(tetrahydro-2H-pyran-2-yloxy)benzylidene]-3-methyl-1,3-thiazolidine-2,4-dione [Wang 2014]; (5Z)-5-[4-(benzyloxy)-5-bromo-2-methoxybenzylidene]-1,3-thiazolidine-2,4-dione [Wang 2014]; (5Z)-5-[4-(benzyloxy)-5-bromo-2-methoxybenzylidene]-3-(4-methylpent-3-en-1-yl)-1,3-thiazolidine-2,4-dione [Wang 2014]; (5Z)-5-[4-(benzyloxy)-5-bromo-2-methoxybenzylidene]-3-methyl-1,3-thiazolidine-2,4-dione [Wang 2014]; (5Z)-5-[4-hydroxy-2-methoxy-5-(prop-2-en-1-yl)benzylidene]-1,3-thiazolidine-2,4-dione [Wang 2014]; (5Z)-5-[4-hydroxy-2-methoxy-5-(prop-2-en-1-yl)benzylidene]-3-(3-methylbut-2-en-1-yl)-1,3-thiazolidine-2,4-dione [Wang 2014]; (5Z)-5-[4-hydroxy-2-methoxy-5-(prop-2-en-1-yl)benzylidene]-3-(prop-2-en-1-yl)-1,3-thiazolidine-2,4-dione [Wang 2014]
Inhibitors (-) in Homo sapiens: (5Z)-5-[4-hydroxy-2-methoxy-5-(prop-2-en-1-yl)benzylidene]-3-(propan-2-yl)-1,3-thiazolidine-2,4-dione [Wang 2014]; (5Z)-5-[4-hydroxy-2-methoxy-5-(prop-2-en-1-yl)benzylidene]-3-methyl-1,3-thiazolidine-2,4-dione [Wang 2014]; (5Z)-5-[5-bromo-2-methoxy-4-(prop-2-en-1-yloxy)benzylidene]-1,3-thiazolidine-2,4-dione [Wang 2014]; (5Z)-5-[5-bromo-2-methoxy-4-(prop-2-en-1-yloxy)benzylidene]-3-(4-methylpent-3-en-1-yl)-1,3-thiazolidine-2,4-dione [Wang 2014]; (5Z)-5-[5-bromo-2-methoxy-4-(prop-2-en-1-yloxy)benzylidene]-3-butyl-1,3-thiazolidine-2,4-dione [Wang 2014]; (5Z)-5-[5-bromo-2-methoxy-4-(propan-2-yloxy)benzylidene]-3-(4-methylpent-3-en-1-yl)-1,3-thiazolidine-2,4-dione [Wang 2014]; (5Z)-5-[5-bromo-2-methoxy-4-(propan-2-yloxy)benzylidene]-3-butyl-1,3-thiazolidine-2,4-dione [Wang 2014]; (5Z)-5-[5-bromo-2-methoxy-4-[(3-methylbut-2-en-1-yl)oxy]benzylidene]-1,3-thiazolidine-2,4-dione [Wang 2014]; (5Z)-5-[5-bromo-2-methoxy-4-[(4-methylpent-3-en-1-yl)oxy]benzylidene]-3-(4-methylpent-3-en-1-yl)-1,3-thiazolidine-2,4-dione [Wang 2014]; licochalcone E [Wang 2014]; (Z)-1-(3-(3-carboxy-3-hydroxyacryloyl)benzyl)-6-iodo-4-oxo-1,4-dihydroquinoline-3-carboxylic acid (IC50 of 2.4 mg/ml) [Zhi 2014]; (Z)-1-(3-(4-ethoxy-3-hydroxy-4-oxobut-2-enoyl)benzyl)-6-iodo-4-oxo-1,4-dihydroquinoline-3-carboxylic acid (IC50 of 3.1 mg/ml) [Zhi 2014]; 1,1'-(piperazine-1,4-diyl)bis(4-(3-(dibenzylamino)phenyl)butane-1,2,4-trione) [Zhi 2014]; 1,6-dibenzyl-4-oxo-1,4-dihydroquinoline-3-carboxylic acid (15.1% inhibition at 0.02 mg/ml) [Zhi 2014]; 1-(4-fluorobenzyl)-6-nitro-4-oxo-1,4-dihydroquinoline-3-carboxylic acid (36.2% inhibition at 0.02 mg/ml) [Zhi 2014]; 1-(4-hydroxy-3-(methoxycarbonyl)benzyl)-6-iodo-4-oxo-1,4-dihydroquinoline-3-carboxylic acid (IC50 of 8.1 mg/ml) [Zhi 2014]; 1-benzyl-6-fluoro-4-oxo-1,4-dihydroquinoline-3-carboxylic acid (15.1% inhibition at 0.02 mg/ml) [Zhi 2014]; 1-benzyl-6-iodo-4-oxo-1,4-dihydroquinoline-3-carboxylic acid (3.1% inhibition at 0.02 mg/ml) [Zhi 2014]; 1-benzyl-7-fluoro-4-oxo-1,4-dihydroquinoline-3-carboxylic acid (0.7% inhibition at 0.02 mg/ml) [Zhi 2014]; 1-cyclopropyl-6-fluoro-4-oxo-1,4-dihydroquinoline-3-carboxylic acid (0.8% inhibition at 0.02 mg/ml) [Zhi 2014]; 1-cyclopropyl-6-iodo-4-oxo-1,4-dihydroquinoline-3-carboxylic acid (3.5% inhibition at 0.02 mg/ml) [Zhi 2014]; 1-cyclopropyl-N-(4-fluorobenzyl)-6-iodo-4-oxo-1,4-dihydroquinoline-3-carboxamide (3.3% inhibition at 0.02 mg/ml) [Zhi 2014]; 4-(3-(dibenzylamino)phenyl)-2,4-dioxobutanoic acid [Zhi 2014]
Inhibitors (-) in Homo sapiens: 4-fluorobenzyl-1-cyclopropyl-6-(4-fluorobenzyl)-4-oxo-1,4-dihydroquinoline-3-carboxylate (73% inhibition at 0.02 mg/ml) [Zhi 2014]; 6-(4-(3-(3-(benzyloxy)-2-(methoxycarbonyl)phenoxy)propyl)piperazin-1-yl)-1-cyclopropyl-4-oxo-1,4-dihydroquinoline-3-carboxylic acid (IC50 of 45.2 mg/ml) [Zhi 2014]; 6-(4-benzylpiperazin-1-yl)-1-cyclopropyl-4-oxo-1,4-dihydroquinoline-3-carboxylic acid (62.3% inhibition at 0.02 mg/ml) [Zhi 2014]; 6-amino-1-(4-fluorobenzyl)-4-oxo-1,4-dihydroquinoline-3-carboxylic acid (12.4% inhibition at 0.02 mg/ml) [Zhi 2014]; 6-benzyl-1-cyclopropyl-4-oxo-1,4-dihydroquinoline-3-carboxylic acid (87.5% inhibition at 0.02 mg/ml) [Zhi 2014]; 6-iodo-1-(4-methoxy-3-(methoxycarbonyl)benzyl)-4-oxo-1,4-dihydroquinoline-3-carboxylic acid (IC50 of more than 20 mg/ml) [Zhi 2014]; benzyl 1,6-dibenzyl-4-oxo-1,4-dihydroquinoline-3-carboxylate (0.1% inhibition at 0.02 mg/ml) [Zhi 2014]; benzyl 1-cyclopropyl-6-iodo-4-oxo-1,4-dihydroquinoline-3-carboxylate (80.5% inhibition at 0.02 mg/ml) [Zhi 2014]; cyclopropyl-6-(4-fluorobenzyl)-4-oxo-1,4-dihydroquinoline-3-carboxylic acid (71.1% inhibition at 0.02 mg/ml) [Zhi 2014]; methyl 2-(3-(1-(4-fluorobenzyl)-6-nitro-4-oxo-1,4-dihydroquinoline-3-carboxamido)propoxy)-6-hydroxybenzoate (IC50 of 6.5 mg/ml) [Zhi 2014]; methyl 2-(3-(1-benzyl-7-fluoro-4-oxo-1,4-dihydroquinoline-3-carboxamido)propoxy)-6-hydroxybenzoate (IC50 of 9.4 mg/ml) [Zhi 2014]; methyl-5-((3-(benzylcarbamoyl)-6-iodo-4-oxoquinolin-1(4H)-yl)methyl)-2-methoxybenzoate (IC50 of more than 20 mg/ml) [Zhi 2014]; N,1-dibenzyl-6-fluoro-4-oxo-1,4-dihydroquinoline-3-carboxamide (41.4% inhibition at 0.02 mg/ml) [Zhi 2014]; N,1-dibenzyl-6-iodo-4-oxo-1,4-dihydroquinoline-3-carboxamide (61.8% inhibition at 0.02 mg/ml) [Zhi 2014]; N-benzyl-1-cyclopropyl-6-fluoro-4-oxo-1,4-dihydroquinoline-3-carboxamide (0.2% inhibition at 0.02 mg/ml; 7.4% inhibition at 0.02 mg/ml) [Zhi 2014]; N-benzyl-1-cyclopropyl-6-iodo-4-oxo-1,4-dihydroquinoline-3-carboxamide (6.1% inhibition at 0.02 mg/ml) [Zhi 2014]; Zn2+ (low nanomolar Zn2+ concentrations inhibit isoform PTB1Bll) [Bellomo 2014]; (1S,3aR,8S,8aS,8bR)-4-henicosyl-1,8-dimethyl-3a-[(1E)-tricos-1-en-1-yl]-1,3a,5a,8,8a,8b-hexahydrobenzo[1,2-c:3,4-c']difuran-3,6-dione [Yin 2014]; (1S,3aS,4R,8S,8aS,8bR)-4-icosyl-1,8-dimethyl-3a-[(1E)-tricos-1-en-1-yl]-1,3a,4,8,8a,8b-hexahydrobenzo[1,2-c:3,4-c']difuran-3,6-dione [Yin 2014]; (2aS,3R,6aR,7aS,7bR,7cS)-2a-(hydroxymethyl)-3-icosyl-6a,7a-dimethyl-2a,3,6a,7a,7b,7c-hexahydrodifuro[2,3,4-cd:4',3',2'-hi][2]benzofuran-2,5-dione [Yin 2014]
Inhibitors (-) in Homo sapiens: (2aS,3R,6aR,7aS,7bR,7cS)-3-icosyl-6a,7a-dimethyl-2,5-dioxo-3,5,6a,7a,7b,7c-hexahydrodifuro[2,3,4-cd:4',3',2'-hi][2]benzofuran-2a(2H)-carbaldehyde [Yin 2014]; (3S,3aR,4S,5R,7aR)-4-acetyl-7-henicosyl-3-methyl-1-oxo-7a-[(1E)-tricos-1-en-1-yl]-1,3,3a,4,5,7a-hexahydro-2-benzofuran-5-carboxylic acid [Yin 2014]; (3S,3aR,4S,7R,7aS)-4-acetyl-7-icosyl-3-methyl-1-oxo-7a-[(1E)-tricos-1-en-1-yl]-1,3,3a,4,7,7a-hexahydro-2-benzofuran-5-carboxylic acid [Yin 2014]; paracaseolide A [Yin 2014]; (3beta)-3-(acetyloxy)olean-12-en-28-oic acid [Uddin 2014]; (3beta)-3-hydroxyolean-12-en-28-oic acid [Uddin 2014]; (3beta)-3-hydroxyoleana-11,13(18)-dien-28-oic acid [Uddin 2014]; (4aR,6aR,6bS,8aR,12aS,14aR,14bR)-8a-hydroxy-4,4,6a,6b,11,11,14b-heptamethyl-1,4a,5,6,6a,6b,7,8a,9,10,11,12,12a,14,14a,14b-hexadecahydropicene-3,8(2H,4H)-dione [Uddin 2014]; (4aR,6aS,6bR,8aR,10S,12aR,12bR,14bS)-4a,10-dihydroxy-2,2,6a,6b,9,9,12a-heptamethyl-2,3,4,4a,6,6a,6b,7,8,8a,9,10,11,12,12a,12b,13,14b-octadecahydropicen-5(1H)-one [Uddin 2014]; (6aS,6bR,8aR,10S,12aS,12bR)-10-hydroxy-2,2,6a,6b,9,9,12a-heptamethyl-2,3,4,4a,6,6a,6b,7,8,8a,9,10,11,12,12a,12b-hexadecahydropicen-5(1H)-one [Uddin 2014]; 3,16-dioxo-olean-12(13),17(18)-diene [Uddin 2014]; 3beta,16a,17-trihydroxy-olean-12-ene [Uddin 2014]; not inhibited by camelliaolean A and camelliaolean B [Uddin 2014]; 3-(3,5-dibromo-4-hydroxybenzoyl)-2-ethyl-N-[4-(1,3-thiazol-2-ylsulfamoyl)phenyl]-1-benzofuran-6-sulfonamide [Li 2014]; structure-based drug design [Lountos 2018]; 4-nitrophenyl phosphate (substrate inhibition at higher concentrations; substrate inhibition at higher concentrations) [Srinivasan 2016]; IPTG and lactose inhibit the sugar hydrolase activity of the enzyme PTPRdelta [Srinivasan 2016]; phosphate (inhibits the phosphatase activity, but not the sugar hydrolase activity; inhibits the phosphatase activity, but not the sugar hydrolase activity) [Srinivasan 2016]; no autoinhibition [Tabernero 2018]; 2-[(carboxycarbonyl)amino]-4,5,6,7-tetrahydro-thieno[2,3-c]-pyridine-3-carboxylic acid (i.e. TCS401, binds to the active site) [Hjortness 2018]; 3-(3,5-dibromo-4-hydroxybenzoyl)-2-ethylbenzofuran-6-sulfonic acid-[4-(thiazol-2-ylsulfamyl)phenyl]-amide (i.e. BBR) [Hjortness 2018]; abietic acid (a nonpolar inhibitor and weak mixed-type inhibitor of PTP1B, inhibits the enzyme by binding to its active site in a nonsubstrate-like manner that stabilizes the catalytically essential WPD loop in an inactive conformation, modelling of enzyme binding. Upon binding to the active site, abietic acid forms a hydrogen bond with R221 that weakens a bond between R221 and E115 and prevents the formation of a hydrogen bond between W179 and R221 that forms when the WPD loop closes) [Hjortness 2018]
Inhibitors (-) in Homo sapiens: continentalic acid (modelling of enzyme binding) [Hjortness 2018]; dehydroabietic acid (modelling of enzyme binding) [Hjortness 2018]; dihydroabietic acid (modelling of enzyme binding) [Hjortness 2018]; isopimaric acid (modelling of enzyme binding) [Hjortness 2018]; abietane-type diterpenoids inhibit protein tyrosine phosphatases by stabilizing an inactive enzyme conformation. Abietane-type diterpenoids, a biologically active class of phytometabolites with largely nonpolar structures, are used for the development of pharmaceutically relevant PTP inhibitors. Minor changes in the structures of abietane-type diterpenoids (e.g. the addition of hydrogens) can improve potency (i.e. lower IC50) by several fold. Trodusquemine and benzofuran derivatives bind to C-terminal allosteric sites that attenuate WPD loop dynamics. Mechanisms of inhibition, dynamic docking, modelling, overview [Hjortness 2018]; molybdate (competitive inhibition) [Hengge 2015]; tungstate (competitive inhibition) [Hengge 2015]; 7-(2-((1H-imidazol-2-yl)thio)ethoxy)-2-phenyl-4H-chromen-4-one [Zhang 2018]; 7-(2-(1H-1,2,4-triazol-1-yl)ethoxy)-2-phenyl-4H-chromen-4-one (the inhibitor is significantly selective for enzyme protein tyrosine phosphatase 1B (PTP1B) versus other phosphatases, i.e. T-cell protein tyrosine phosphatase (TCPTP), megakaryocyte protein tyrosine phosphatase (PTP-MEG2), and src homology phosphatase 2) [Zhang 2018]; 7-(2-(2-methyl-5-nitro-1H-imidazol-1-yl)ethoxy)-2-phenyl-4H-chromen-4-one [Zhang 2018]; 7-(2-(4-nitro-1H-imidazol-1-yl)ethoxy)-2-phenyl-4H-chromen-4-one [Zhang 2018]; 7-(2-(5-methyl-1H-tetrazol-1-yl)ethoxy)-2-phenyl-4H-chromen-4-one [Zhang 2018]; 7-(2-bromoethoxy)-2-phenyl-4H-1-benzopyran-4-one [Zhang 2018]; 7-(3-(4-nitro-1H-imidazol-1-yl)propoxy)-2-phenyl-4H-chromen-4-one [Zhang 2018]; 7-(4-((1H-imidazol-2-yl)thio)butoxy)-2-phenyl-4H-chromen-4-one [Zhang 2018]; 7-(4-(1H-1,2,4-triazol-1-yl)butoxy)-2-phenyl-4H-chromen-4-one [Zhang 2018]; 7-(4-(2-methyl-5-nitro-1H-imidazol-1-yl)butoxy)-2-phenyl-4H-chromen-4-one [Zhang 2018]; 7-(4-(5-methyl-1H-tetrazol-1-yl)butoxy)-2-phenyl-4H-chromen-4-one [Zhang 2018]; 7-(4-bromobutoxy)-2-phenyl-4H-1-benzopyran-4-one [Zhang 2018]; design and synthesis of azolyl flavonoids as enzyme inhibitors of protein tyrosine phosphatase 1B, molecular modeling and dynamics studies, using the crystal structure of PTP1B (PDB ID 1G1H) reveals the selectivity of triazolyl flavonoid inhibitor 7-(2-(1H-1,2,4-triazol-1-yl)ethoxy)-2-phenyl-4H-chromen-4-one for PTP1B over the closely related T-cell protein tyrosine phosphatase (TCPTP), detailed overview. The inhibitory effects and kinetics analysis of the azoyl flavonoids against PTPs are measured, using 4-nitrophenol phosphate as the substrate [Zhang 2018]
Inhibitors (-) in Homo sapiens: the active sites of PTPs are exceptionally conserved and charged, making it nearly impossible to develop PTP inhibitors that are selective. But targeting PTP protein (substrate/regulatory) interaction sites, which are distal from the active sites, are highly viable and suitable drug targets. Domains outside PTP catalytic domains have also been demonstrated to directly alter PTP activity. Development of drugs that bind to intrinsically disordered regions of the enzyme, overview [Peti 2015]; MSI-1436 (small molecule inhibitor MSI-1436 binds to the disordered C-terminal domain of PTP1B, C-terminal to the catalytic domain, MSI-1436 functions using an allosteric mechanism to direct the enzymatic activity of PTP1B) [Peti 2015]; 2-[4,5-bis(1,3,2-dithiarsolan-2-yl)-6-hydroxy-3-oxo-3H-xanthen-9-yl]benzoic acid (i.e. FlAsH) [Korntner 2018]; 4,6-bis(1,3,2-dithiarsolan-2-yl)-7-hydroxy-3H-phenoxazin-3-one (i.e. ReAsH) [Korntner 2018]; 5-(1,3,2-dithiarsolan-2-yl)-2-[(1E,3E)-3-[5-(1,3,2-dithiarsolan-2-yl)-3,3-dimethyl-1-(4-sulfobutyl)-1,3-dihydro-2H-indol-2-ylidene]prop-1-en-1-yl]-3,3-dimethyl-1-(4-sulfobutyl)-3H-indol-1-ium (i.e. AsCy3, 70% inhibition at 250 nM AsCy3, AsCy3 is capable of specifically and potently inhibiting mutant enzyme asPTP1B in the presence of a complex proteome, while AsCy3 does not inhibit wild-type PTP1B activity in a cell lysate) [Korntner 2018]; 5-(1,3,2-dithiarsolan-2-yl)-2-[(1E,3E,5E)-5-[5-(1,3,2-dithiarsolan-2-yl)-3,3-dimethyl-1-(4-sulfobutyl)-1,3-dihydro-2H-indol-2-ylidene]penta-1,3-dien-1-yl]-3,3-dimethyl-1-(4-sulfobutyl)-3H-indol-1-ium (i.e. AsCy5) [Korntner 2018]; design of non-natural allosteric-inhibition sites in PTPs, in which a tricysteine moiety is engineered within the PTP catalytic domain at a conserved location outside of the active site. Introduction of the tricysteine motif, which does not exist in any wild-type PTP, serves to sensitize target PTPs to inhibition by a biarsenical compound, providing a generalizable strategy for the generation of allosterically sensitized (as) PTPs. Biarsenical reagents as enzyme inhibitors, overview. Enzyme asPTP catalytic domains have differing biarsenical sensitivities, with some being most potently inhibited by biarsenical compounds with large interarsenical distances, whereas others prefer compounds with relatively small interarsenical distances. AsCy3 is an optimized inhibitor of of engineered enzyme asPTP1B [Korntner 2018]; (2Z)-2-([5-[4-(1H-tetrazol-1-yl)phenyl]furan-2-yl]methylidene)[1,3]thiazolo[3,2-a]benzimidazol-3(2H)-one [Ge 2016]

References:
[Maccari 2009] Maccari, R.; Ottana, R.; Ciurleo, R.; Paoli, P.; Manao, G.; Camici, G.; Laggner, C.; Langer, T. Structure-based optimization of benzoic acids as inhibitors of protein tyrosine phosphatase 1B and low molecular weight protein tyrosine phosphatase (2009), ChemMedChem, 4, 957-962.
[Fukuda 2010] Fukuda, S.; Ohta, T.; Sakata, S.; Morinaga, H.; Ito, M.; Nakagawa, Y.; Tanaka, M.; Matsushita, M. Pharmacological profiles of a novel protein tyrosine phosphatase 1B inhibitor, JTT-551 (2010), Diabetes Obes. Metab., 12, 299-306.
[Brandao 2010] Brandao, T.A.; Hengge, A.C.; Johnson, S.J. Insights into the reaction of protein tyrosine phosphatase 1B. Crystal structures for transition-state analogs of both catalytic steps (2010), J. Biol. Chem., 285, 15874-15883.
[Yuan 2009] Yuan, C.; Lu, L.; Gao, X.; Wu, Y.; Guo, M.; Li, Y.; Fu, X.; Zhu, M. Ternary oxovanadium(IV) complexes of ONO-donor Schiff base and polypyridyl derivatives as protein tyrosine phosphatase inhibitors: synthesis, characterization, and biological activities (2009), J. Biol. Inorg. Chem., 14, 841-851.
[Fang 2008] Fang, L.; Zhang, H.; Cui, W.; Ji, M. Studies of the mechanism of selectivity of protein tyrosine phosphatase 1B (PTP1B) bidentate inhibitors using molecular dynamics simulations and free energy calculations (2008), J. Chem. Inf. Model., 48, 2030-2041.
[Na 2009] Na, M.; Kim, B.Y.; Osada, H.; Ahn, J.S. Inhibition of protein tyrosine phosphatase 1B by lupeol and lupenone isolated from Sorbus commixta (2009), J. Enzyme Inhib. Med. Chem., 24, 1056-1059.
[Krishnamurthy 2008] Krishnamurthy, D.; Karver, M.R.; Fiorillo, E.; Orru, V.; Stanford, S.M.; Bottini, N.; Barrios, A.M. Gold(I)-mediated inhibition of protein tyrosine phosphatases: a detailed in vitro and cellular study (2008), J. Med. Chem., 51, 4790-4795.
[Price 2009] Price, K.A.; Caragounis, A.; Paterson, B.M.; Filiz, G.; Volitakis, I.; Masters, C.L.; Barnham, K.J.; Donnelly, P.S.; Crouch, P.J.; White, A.R. Sustained activation of glial cell epidermal growth factor receptor by bis(thiosemicarbazonato) metal complexes is associated with inhibition of protein tyrosine phosphatase activity (2009), J. Med. Chem., 52, 6606-6620.
[Bae 2009] Bae, D.; Camilli, T.C.; Chun, G.; Lal, M.; Wright, K.; OBrien, T.J.; Patierno, S.R.; Ceryak, S. Bypass of hexavalent chromium-induced growth arrest by a protein tyrosine phosphatase inhibitor: enhanced survival and mutagenesis (2009), Mutat. Res., 660, 40-46.
[Dao 2009] Dao, T.T.; Nguyen, P.H.; Thuong, P.T.; Kang, K.W.; Na, M.; Ndinteh, D.T.; Mbafor, J.T.; Oh, W.K. Pterocarpans with inhibitory effects on protein tyrosine phosphatase 1B from Erythrina lysistemon Hutch (2009), Phytochemistry, 70, 2053-2057.
[Zhao 2010] Zhao, Y.; Zhang, X.; Guda, K.; Lawrence, E.; Sun, Q.; Watanabe, T.; Iwakura, Y.; Asano, M.; Wei, L.; Yang, Z.; Zheng, W.; Dawson, D.; Willis, J.; Markowitz, S.D.; Satake, M.; Wang, Z. Identification and functional characterization of paxillin as a target of protein tyrosine phosphatase receptor T (2010), Proc. Natl. Acad. Sci. USA, 107, 2592-2597.
[Liu 2011] Liu, Z.; Lee, W.; Kim, S.N.; Yoon, G.; Cheon, S.H. Design, synthesis, and evaluation of bromo-retrochalcone derivatives as protein tyrosine phosphatase 1B inhibitors (2011), Bioorg. Med. Chem. Lett., 21, 3755-3758.
[Mitra 2013] Mitra, A.; Sasikumar, K.; Parthasaradhi, B.V.; Radha, V. The tyrosine phosphatase TC48 interacts with and inactivates the oncogenic fusion protein BCR-Abl but not cellular Abl (2013), Biochim. Biophys. Acta, 1832, 275-284.
[Meng 2013] Meng, F.G.; Zhang, Z.Y. Redox regulation of protein tyrosine phosphatase activity by hydroxyl radical (2013), Biochim. Biophys. Acta, 1834, 464-469.
[He 2012] He, H.B.; Gao, L.X.; Deng, Q.F.; Ma, W.P.; Tang, C.L.; Qiu, W.W.; Tang, J.; Li, J.Y.; Li, J.; Yang, F. Synthesis and biological evaluation of 4,4-dimethyl lithocholic acid derivatives as novel inhibitors of protein tyrosine phosphatase 1B (2012), Bioorg. Med. Chem. Lett., 22, 7237-7242.
[Wang 2014] Wang, Z.; Liu, Z.; Lee, W.; Kim, S.N.; Yoon, G.; Cheon, S.H. Design, synthesis and docking study of 5-(substituted benzylidene)thiazolidine-2,4-dione derivatives as inhibitors of protein tyrosine phosphatase 1B (2014), Bioorg. Med. Chem. Lett., 24, 3337-3340.
[Zhi 2014] Zhi, Y.; Gao, L.X.; Jin, Y.; Tang, C.L.; Li, J.Y.; Li, J.; Long, Y.Q. 4-Quinolone-3-carboxylic acids as cell-permeable inhibitors of protein tyrosine phosphatase 1B (2014), Bioorg. Med. Chem., 22, 3670-3683.
[Bellomo 2014] Bellomo, E.; Massarotti, A.; Hogstrand, C.; Maret, W. Zinc ions modulate protein tyrosine phosphatase 1B activity (2014), Metallomics, 6, 1229-1239.
[Yin 2014] Yin, J.P.; Tang, C.L.; Gao, L.X.; Ma, W.P.; Li, J.Y.; Li, Y.; Li, J.; Nan, F.J. Design and synthesis of paracaseolide A analogues as selective protein tyrosine phosphatase 1B inhibitors (2014), Org. Biomol. Chem., 12, 3441-3445.
[Uddin 2014] Uddin, M.N.; Sharma, G.; Yang, J.L.; Choi, H.S.; Lim, S.I.; Kang, K.W.; Oh, W.K. Oleanane triterpenes as protein tyrosine phosphatase 1B (PTP1B) inhibitors from Camellia japonica (2014), Phytochemistry, 103, 99-106.
[Li 2014] Li, S.; Zhang, J.; Lu, S.; Huang, W.; Geng, L.; Shen, Q.; Zhang, J. The mechanism of allosteric inhibition of protein tyrosine phosphatase 1B (2014), PLoS ONE, 9, e97668.
[Lountos 2018] Lountos, G.; Kurussi, S.; Zhao, B.; Dyas, B.; Burke, T.J.; Ulrich, R.; Waugh, D. High-resolution crystal structures of the D1 and D2 domains of protein tyrosine phosphatase epsilon for structure-based drug design (2018), Acta Crystallogr. Sect. D, 74, 1015-1026 .
[Srinivasan 2016] Srinivasan, B.; Marks, H.; Mitra, S.; Smalley, D.M.; Skolnick, J. Catalytic and substrate promiscuity distinct multiple chemistries catalysed by the phosphatase domain of receptor protein tyrosine phosphatase (2016), Biochem. J., 473, 2165-2177 .
[Tabernero 2018] Tabernero, L.; Woodman, P. Dissecting the role of His domain protein tyrosine phosphatase/PTPN23 and ESCRTs in sorting activated epidermal growth factor receptor to the multivesicular body (2018), Biochem. Soc. Trans., 46, 1037-1046 .
[Hjortness 2018] Hjortness, M.; Riccardi, L.; Hongdusit, A.; Ruppe, A.; Zhao, M.; Kim, E.; Zwart, P.; Sankaran, B.; Arthanari, H.; Sousa, M.; De Vivo, M.; Fox, J. Abietane-type diterpenoids inhibit protein tyrosine phosphatases by stabilizing an inactive enzyme conformation (2018), Biochemistry, 57, 5886-5896 .
[Hengge 2015] Hengge, A.C. Kinetic isotope effects in the characterization of catalysis by protein tyrosine phosphatases (2015), Biochim. Biophys. Acta, 1854, 1768-1775 .
[Zhang 2018] Zhang, L.; Ge, Y.; Song, H.M.; Wang, Q.M.; Zhou, C.H. Design, synthesis of novel azolyl flavonoids and their protein tyrosine Phosphatase-1B inhibitory activities (2018), Bioorg. Chem., 80, 195-203 .
[Peti 2015] Peti, W.; Page, R. Strategies to make protein serine/threonine (PP1, calcineurin) and tyrosine phosphatases (PTP1B) druggable Achieving specificity by targeting substrate and regulatory protein interaction sites (2015), Bioorg. Med. Chem., 23, 2781-2785 .
[Korntner 2018] Korntner, S.; Pomorski, A.; Krezel, A.; Bishop, A.C. Optimized allosteric inhibition of engineered protein tyrosine phosphatases with an expanded palette of biarsenical small molecules (2018), Bioorg. Med. Chem., 26, 2610-2620 .
[Ge 2016] Ge, L.; Li, K.S.; Li, M.M.; Xiao, P.; Hou, X.B.; Chen, X.; Liu, H.D.; Lin, A.; Yu, X.; Ren, G.J.; Fang, H.; Sun, J.P. Identification of a benzo imidazole thiazole derivative as the specific irreversible inhibitor of protein tyrosine phosphatase (2016), Bioorg. Med. Chem. Lett., 26, 4795-4798 .